MNXR169312: reaction in the MetaNetX namespace

Reaction: L-prolyl-[Skp1 protein] + 2-oxoglutarate + O2 = trans-4-hydroxy-L-prolyl-[Skp1 protein] + CO2 + succinate
Not balanced or not checked.
Compounds:
- L-prolyl-[Skp1 protein] (MNXM1090446; rheaG:12265)
- 2-oxoglutarate (MNXM1368744; chebi:16810), C5H4O5, charge -2, SMILES O=C([O-])CCC(=O)C(=O)[O-]
- O2 (MNXM735438; chebi:15379), O2, charge 0, SMILES O=O
- trans-4-hydroxy-L-prolyl-[Skp1 protein] (MNXM1090447; rheaG:12266)
- CO2 (MNXM13; chebi:16526), CO2, charge 0, SMILES O=C=O
- succinate (MNXM25; chebi:30031), C4H4O4, charge -2, SMILES O=C([O-])CCC(=O)[O-]

The same reaction in each source database:
- Rhea 48936: L-prolyl-[Skp1 protein] + 2-oxoglutarate + O2 = trans-4-hydroxy-L-prolyl-[Skp1 protein] + succinate + CO2
